Enzyme: GalNAc5-diNAcBac-PP-undecaprenol beta-1,3-glucosyltransferase
EC 2.4.1.293
Class: Transferases > Glycosyltransferases > Hexosyltransferases
Systematic name: UDP-alpha-D-glucose:[GalNAc-alpha-(1->4)]4-GalNAc-alpha-(1->3)-diNAcBac-diphospho-tritrans,heptacis-undecaprenol 3-beta-D-glucosyltransferase
Also called: PglI

[Reaction]
* UDP-alpha-D-glucose + [GalNAc-alpha-(1->4)]4-GalNAc-alpha-(1->3)-diNAcBac-diphospho-tritrans,heptacis-undecaprenol = UDP  [GalNAc-alpha-(1->4)]2-[Glc-beta-(1->3)]-[GalNAc-alpha-(1->4)]2-GalNAc-alpha-(1->3)-diNAcBac-diphospho-tritrans,heptacis-undecaprenol

[Substrates]
* UDP-alpha-D-glucose; [GalNAc-alpha-(1->4)]4-GalNAc-alpha-(1->3)-diNAcBac-diphospho-tritrans,heptacis-undecaprenol

[Products]
* UDP  [GalNAc-alpha-(1->4)]2-[Glc-beta-(1->3)]-[GalNAc-alpha-(1->4)]2-GalNAc-alpha-(1->3)-diNAcBac-diphospho-tritrans,heptacis-undecaprenol

[Comment]
* Isolated from the bacterium Campylobacter jejuni. Part of a bacterial N-linked glycosylation pathway.

[Orthologs]
* GalNAc5-diNAcBac-PP-undecaprenol beta-1,3-glucosyltransferase (pglI, K17250)

[History]
* EC 2.4.1.293 created 2012

[References]
* Glover KJ et al. In vitro assembly of the undecaprenylpyrophosphate-linked heptasaccharide for prokaryotic N-linked glycosylation. Proc Natl Acad Sci U S A 102:14255-9 (2005) PMID:16186480
* Kelly J et al. Biosynthesis of the N-linked glycan in Campylobacter jejuni and addition onto protein through block transfer. J Bacteriol 188:2427-34 (2006) PMID:16547029
